GK2 (Homo sapiens): relations recorded in HumanCyc
The pairs below are inferred automatically from reactions and complexes. Any citations are for those, not for the pair itself.

GK2 catalyses a step that follows the step catalysed by ABHD12 [PMID 15845384, 21418147, 22969151]; ABHD6 [PMID 15845384, 21418147, 22969151]; CRLS1 [PMID 16678169]; LIPE [PMID 8812477]; MGLL [PMID 1249056, 3955067, 7295321, 9495531, 11470505, 15272052 and 6 more].
GK2 catalyses a step that precedes the step catalysed by GPAM [PMID 15845384, 18238778, 18718904, 19336658]; GPAT2 [PMID 15845384, 18238778, 18718904, 19336658]; GPAT3; GPAT4 [PMID 15845384, 17170135, 18238778, 18718904]; PGS1 [PMID 10799718].